Target: CA3
Organism: Homo sapiens
Identifier: P07451
Protein name: Carbonic anhydrase 3

Regulation collected from pathway and interaction resources:
1. AR (Androgen receptor) activates CA3 [SPIKE; PMID 17721441]
2. AR (Androgen receptor) induces transcription of CA3 [TFactS; PMID 11817565, 6411140]
3. E2F4 (Transcription factor E2F4) regulates transcription of CA3 [HTRIdb; PMID 17531812]

Intercellular roles and location: extracellular, intracellular